Etidronic acid
KEGG compound C07736
Also called: 1-Hydroxyethylidene-1,1-diphosphonic acid; Ethane-1-hydroxy-1,1-bisphosphonate

[Properties]
  Formula: C2H8O7P2
  Exact mass: 205.9745
  Mol weight: 206.03

[Comment]
  Same as: D02373

[Cross-references]
  CAS: 2809-21-4
  PubChem: 9938
  PDB-CCD: 911[PDBj]
  NIKKAJI: J7.915D
